One subsystem of Swainston2016 - Reconstruction of human metabolic network (Recon 2.2) (BioModels MODEL1603150001), a genome-scale metabolic model of Homo sapiens: 46 reactions and 11 genes.

1. UDP-GlcNAc:betaGal beta-1,3-N-acetylglucosaminyltransferase 5
   beta-D-galactosyl-(1->4)-beta-D-glucosyl-(1<->1)-N-acylsphingosine + UDP-N-acetyl-alpha-D-glucosamine(2-) -> H+ + UDP(3-) + N-acetyl-beta-D-glucosaminyl-(1->3)-beta-D-galactosyl-(1->4)-beta-D-glucosylceramide  (Golgi apparatus)
   Genes: B3GNT5

2. Beta galactosyltransferase, EC 2.4.1.86
   UDP-D-galactose(2-) + N-acetyl-beta-D-glucosaminyl-(1->3)-beta-D-galactosyl-(1->4)-beta-D-glucosylceramide -> H+ + UDP(3-) + Lc4Cer  (Golgi apparatus)
   Note: general reaction - no gene association get NJ

3. Galactoside 2-alpha-L-fucosyltransferase 1, EC 2.4.1.69
   Lc4Cer + GDP-L-fucose(2-) -> H+ + alpha-L-Fuc-(1->2)-beta-D-Gal-(1->3)-beta-D-GlcNAc-(1->4)-beta-D-Gal-(1->4)-beta-D-Glc-(1->1')-Cer + GDP(3-)  (Golgi apparatus)
   Genes: FUT1
   Evidence: PMID 2118655

4. ABO blood group (transferase A, alpha 1-3-N-acetylgalactosaminyltransferase; transferase B, alpha 1-3-galactosyltransferase)
   alpha-L-Fuc-(1->2)-beta-D-Gal-(1->3)-beta-D-GlcNAc-(1->4)-beta-D-Gal-(1->4)-beta-D-Glc-(1->1')-Cer + UDP-N-acetyl-D-galactosamine(2-) -> H+ + UDP(3-) + alpha-D-GalNAc-(1->3)-[alpha-L-Fuc-(1->2)]-beta-D-Gal-(1->3)-beta-D-GlcNAc-(1->3)-beta-D-Gal-(1->4)-beta-D-Glc-(1->1')-Cer  (Golgi apparatus)
   Genes: ABO
   Evidence: PMID 11421346, 12198488, 2121736

5. UDP-GlcNAc:betaGal beta-1,3-N-acetylglucosaminyltransferase 3, Golgi apparatus
   UDP-D-galactose(2-) + alpha-D-GalNAc-(1->3)-[alpha-L-Fuc-(1->2)]-beta-D-Gal-(1->3)-beta-D-GlcNAc-(1->3)-beta-D-Gal-(1->4)-beta-D-Glc-(1->1')-Cer -> H+ + UDP(3-) + alpha-D-GalNAc-(1->3)-[alpha-L-Fuc-(1->2)]-beta-D-Gal-(1->3)-beta-D-GlcNAc-(1->3)-alpha-D-Gal-(1->4)-beta-D-Gal-(1->4)-beta-D-Glc-(1->1')-Cer  (Golgi apparatus)
   Genes: B3GNT3
   Evidence: PMID 10072769

6. Galactoside 2-alpha-L-fucosyltransferase 1, EC 2.4.1.69
   alpha-D-GalNAc-(1->3)-[alpha-L-Fuc-(1->2)]-beta-D-Gal-(1->3)-beta-D-GlcNAc-(1->3)-alpha-D-Gal-(1->4)-beta-D-Gal-(1->4)-beta-D-Glc-(1->1')-Cer + GDP-L-fucose(2-) -> H+ + alpha-Fuc-(1->2)-[alpha-Fuc-(1->2)-beta-Gal-(1->3)-alpha-GalNAc-(1->3)]-beta-Gal-(1->4)-beta-GlcNAc-(1->3)-beta-Gal-(1->4)-beta-Glc-(1<->1')-Cer + GDP(3-)  (Golgi apparatus)
   Genes: FUT1
   Evidence: PMID 2118655

7. ABO blood group (transferase A, alpha 1-3-N-acetylgalactosaminyltransferase; transferase B, alpha 1-3-galactosyltransferase)
   UDP-N-acetyl-D-galactosamine(2-) + alpha-Fuc-(1->2)-[alpha-Fuc-(1->2)-beta-Gal-(1->3)-alpha-GalNAc-(1->3)]-beta-Gal-(1->4)-beta-GlcNAc-(1->3)-beta-Gal-(1->4)-beta-Glc-(1<->1')-Cer -> H+ + UDP(3-) + alpha-GalNAc-(1->3)-[alpha-Fuc-(1->2)]-beta-Gal-(1->3)-alpha-GalNAc-(1->3)-[alpha-Fuc-(1->2)]-beta-Gal-(1->4)-beta-GlcNAc-(1->3)-beta-Gal-(1->4)-beta-Glc-(1->1')-Cer  (Golgi apparatus)
   Genes: ABO
   Evidence: PMID 11421346, 12198488, 2121736

8. fucosyltransferase 3 (galactoside 3(4)-L-fucosyltransferase, Lewis blood group included) 1, EC 2.4.1.65
   alpha-D-GalNAc-(1->3)-[alpha-L-Fuc-(1->2)]-beta-D-Gal-(1->3)-beta-D-GlcNAc-(1->3)-beta-D-Gal-(1->4)-beta-D-Glc-(1->1')-Cer + GDP-L-fucose(2-) -> H+ + GDP(3-) + alpha-D-GalNAc-(1->3)-[alpha-L-Fuc-(1->2)]-beta-D-Gal-(1->3)-[alpha-L-Fuc-(1->4)]-beta-D-GlcNAc-(1->3)-beta-D-Gal-(1->4)-beta-D-Glc-(1->1')-Cer  (Golgi apparatus)
   Genes: FUT3
   Evidence: PMID 12424536, 12493760, 1977660

9. ABO blood group (transferase A, alpha 1-3-N-acetylgalactosaminyltransferase; transferase B, alpha 1-3-galactosyltransferase)
   UDP-D-galactose(2-) + alpha-L-Fuc-(1->2)-beta-D-Gal-(1->3)-beta-D-GlcNAc-(1->4)-beta-D-Gal-(1->4)-beta-D-Glc-(1->1')-Cer -> H+ + UDP(3-) + alpha-D-Galp-(1->3)-[alpha-L-Fucp-(1->2)]-beta-D-Galp-(1->3)-beta-D-GlcpNAc-(1->3)-beta-D-Galp-(1->4)-beta-D-Glcp-(1->1')-Cer  (Golgi apparatus)
   Genes: ABO
   Evidence: PMID 11421346, 12198488, 2121736

10. fucosyltransferase 3 (galactoside 3(4)-L-fucosyltransferase, Lewis blood group included) 1, EC 2.4.1.65
   alpha-D-Galp-(1->3)-[alpha-L-Fucp-(1->2)]-beta-D-Galp-(1->3)-beta-D-GlcpNAc-(1->3)-beta-D-Galp-(1->4)-beta-D-Glcp-(1->1')-Cer + GDP-L-fucose(2-) -> H+ + GDP(3-) + (Gal)3 (Glc)1 (GlcNAc)1 (LFuc)2 (Cer)1  (Golgi apparatus)
   Genes: FUT3
   Evidence: PMID 12424536, 12493760, 1977660

11. fucosyltransferase 3 (galactoside 3(4)-L-fucosyltransferase, Lewis blood group included) 1, EC 2.4.1.65
   alpha-L-Fuc-(1->2)-beta-D-Gal-(1->3)-beta-D-GlcNAc-(1->4)-beta-D-Gal-(1->4)-beta-D-Glc-(1->1')-Cer + GDP-L-fucose(2-) -> H+ + GDP(3-) + Leb glycolipid  (Golgi apparatus)
   Genes: FUT3
   Evidence: PMID 12424536, 12493760, 1977660

12. fucosyltransferase 3 (galactoside 3(4)-L-fucosyltransferase, Lewis blood group included) 1, EC 2.4.1.65
   Lc4Cer + GDP-L-fucose(2-) -> H+ + GDP(3-) + Lea glycolipid  (Golgi apparatus)
   Genes: FUT3
   Evidence: PMID 12424536, 12493760, 1977660

13. ST3 beta-galactoside alpha-2,3-sialyltransferase 3, EC 2.4.99.6
   Lc4Cer + CMP-N-acetyl-beta-neuraminate(2-) -> H+ + CMP(2-) + (Gal)3 (Glc)1 (GlcNAc)1 (Cer)1  (Golgi apparatus)
   Genes: ST3GAL3
   Evidence: PMID 8333853

14. fucosyltransferase 3 (galactoside 3(4)-L-fucosyltransferase, Lewis blood group included) 1, EC 2.4.1.65
   GDP-L-fucose(2-) + (Gal)3 (Glc)1 (GlcNAc)1 (Cer)1 -> H+ + GDP(3-) + IV3-a-Neu5Ac,III4-a-Fuc-Lc4Cer  (Golgi apparatus)
   Genes: FUT3
   Evidence: PMID 12424536, 12493760, 1977660

15. UDP-GlcNAc:betaGal beta-1,3-N-acetylglucosaminyltransferase 3, Golgi apparatus
   UDP-D-galactose(2-) + N-acetyl-beta-D-glucosaminyl-(1->3)-beta-D-galactosyl-(1->4)-beta-D-glucosylceramide -> H+ + UDP(3-) + beta-D-galactosyl-(1->4)-N-acetyl-beta-D-glucosaminyl-(1->3)-beta-D-galactosyl-(1->4)-beta-D-glucosylceramide  (Golgi apparatus)
   Genes: B3GNT3
   Evidence: PMID 10072769

16. UDP-GlcNAc:betaGal beta-1,3-N-acetylglucosaminyltransferase 1
   UDP-N-acetyl-alpha-D-glucosamine(2-) + beta-D-galactosyl-(1->4)-N-acetyl-beta-D-glucosaminyl-(1->3)-beta-D-galactosyl-(1->4)-beta-D-glucosylceramide -> H+ + UDP(3-) + N-acetyl-beta-D-glucosaminyl-(1->3)-beta-D-galactosyl-(1->4)-N-acetyl-beta-D-glucosaminyl-(1->3)-beta-D-galactosyl-(1->4)-beta-D-glucosylceramide  (Golgi apparatus)
   Genes: B3GNT2
   Evidence: PMID 12855703

17. UDP-GlcNAc:betaGal beta-1,3-N-acetylglucosaminyltransferase 3, Golgi apparatus
   UDP-D-galactose(2-) + N-acetyl-beta-D-glucosaminyl-(1->3)-beta-D-galactosyl-(1->4)-N-acetyl-beta-D-glucosaminyl-(1->3)-beta-D-galactosyl-(1->4)-beta-D-glucosylceramide -> H+ + UDP(3-) + beta-D-Gal-(1->4)-beta-D-GlcNAc-(1->3)-beta-D-Gal-(1->4)-beta-D-GlcNAc-(1->3)-beta-D-Gal-(1->4)-beta-D-Glc-(1<->1')-Cer  (Golgi apparatus)
   Genes: B3GNT3
   Evidence: PMID 10072769

18. UDP-GlcNAc:betaGal beta-1,3-N-acetylglucosaminyltransferase 1
   UDP-N-acetyl-alpha-D-glucosamine(2-) + beta-D-Gal-(1->4)-beta-D-GlcNAc-(1->3)-beta-D-Gal-(1->4)-beta-D-GlcNAc-(1->3)-beta-D-Gal-(1->4)-beta-D-Glc-(1<->1')-Cer -> H+ + UDP(3-) + beta-D-GlcNAc-(1->3)-[beta-D-Gal-(1->4)-beta-D-GlcNAc-(1->6)]-beta-D-Gal-(1->4)-beta-D-GlcNAc-(1->3)-beta-D-Gal-(1->4)-beta-D-Glc-(1<->1')-Cer  (Golgi apparatus)
   Genes: B3GNT2
   Evidence: PMID 12855703

19. UDP-GlcNAc:betaGal beta-1,3-N-acetylglucosaminyltransferase 3, Golgi apparatus
   UDP-D-galactose(2-) + beta-D-GlcNAc-(1->3)-[beta-D-Gal-(1->4)-beta-D-GlcNAc-(1->6)]-beta-D-Gal-(1->4)-beta-D-GlcNAc-(1->3)-beta-D-Gal-(1->4)-beta-D-Glc-(1<->1')-Cer -> H+ + UDP(3-) + nLc8Cer  (Golgi apparatus)
   Genes: B3GNT3
   Evidence: PMID 10072769

20. Alpha-(1,3)-fucosyltransferase, EC 2.4.1.152
   nLc8Cer + GDP-L-fucose(2-) -> H+ + GDP(3-) + beta-D-Gal-(1->4)-beta-D-GlcNAc-(1->3)-[alpha-L-Fuc-(1->2)-beta-D-Gal-(1->4)-beta-D-GlcNAc-(1->6)]-beta-D-Gal-(1->4)-beta-D-GlcNAc-(1->3)-beta-D-Gal-(1->4)-beta-D-Glc-(1<->1')-Cer  (Golgi apparatus)
   Genes: FUT9
   Evidence: PMID 10386598

21. Alpha-(1,3)-fucosyltransferase, EC 2.4.1.152
   GDP-L-fucose(2-) + beta-D-Gal-(1->4)-beta-D-GlcNAc-(1->3)-[alpha-L-Fuc-(1->2)-beta-D-Gal-(1->4)-beta-D-GlcNAc-(1->6)]-beta-D-Gal-(1->4)-beta-D-GlcNAc-(1->3)-beta-D-Gal-(1->4)-beta-D-Glc-(1<->1')-Cer -> H+ + GDP(3-) + (Gal)4 (Glc)1 (GlcNAc)3 (LFuc)2 (Cer)1  (Golgi apparatus)
   Genes: FUT9
   Evidence: PMID 10386598

22. Alpha-(1,3)-fucosyltransferase, EC 2.4.1.152
   GDP-L-fucose(2-) + (Gal)4 (Glc)1 (GlcNAc)3 (LFuc)2 (Cer)1 -> H+ + GDP(3-) + (Gal)4 (Glc)1 (GlcNAc)3 (LFuc)3 (Cer)1  (Golgi apparatus)
   Genes: FUT9
   Evidence: PMID 10386598

23. Galactoside 2-alpha-L-fucosyltransferase 1, EC 2.4.1.69
   beta-D-Gal-(1->4)-beta-D-GlcNAc-(1->3)-beta-D-Gal-(1->4)-beta-D-GlcNAc-(1->3)-beta-D-Gal-(1->4)-beta-D-Glc-(1<->1')-Cer + GDP-L-fucose(2-) -> H+ + alpha-L-Fuc-(1->2)-beta-D-Gal-(1->4)-beta-D-GlcNAc-(1->3)-beta-D-Gal-(1->4)-beta-D-GlcNAc-(1->3)-beta-D-Gal-(1->4)-beta-D-Glc-(1->1')-Cer + GDP(3-)  (Golgi apparatus)
   Genes: FUT1
   Evidence: PMID 2118655

24. ABO blood group (transferase A, alpha 1-3-N-acetylgalactosaminyltransferase; transferase B, alpha 1-3-galactosyltransferase)
   UDP-N-acetyl-D-galactosamine(2-) + alpha-L-Fuc-(1->2)-beta-D-Gal-(1->4)-beta-D-GlcNAc-(1->3)-beta-D-Gal-(1->4)-beta-D-GlcNAc-(1->3)-beta-D-Gal-(1->4)-beta-D-Glc-(1->1')-Cer -> H+ + UDP(3-) + alpha-D-GalNAc-(1->3)-[alpha-L-Fuc-(1->2)]-beta-D-Gal-(1->4)-beta-D-GlcNAc-(1->3)-beta-D-Gal-(1->4)-beta-D-GlcNAc-(1->3)-beta-D-Gal-(1->4)-beta-D-Glc-(1->1')-Cer  (Golgi apparatus)
   Genes: ABO
   Evidence: PMID 11421346, 12198488, 2121736

25. UDP-GlcNAc:betaGal beta-1,3-N-acetylglucosaminyltransferase 3, Golgi apparatus
   UDP-D-galactose(2-) + alpha-D-GalNAc-(1->3)-[alpha-L-Fuc-(1->2)]-beta-D-Gal-(1->4)-beta-D-GlcNAc-(1->3)-beta-D-Gal-(1->4)-beta-D-GlcNAc-(1->3)-beta-D-Gal-(1->4)-beta-D-Glc-(1->1')-Cer -> H+ + UDP(3-) + (Gal)4 (GalNAc)1 (Glc)1 (GlcNAc)2 (LFuc)1 (Cer)1  (Golgi apparatus)
   Genes: B3GNT3
   Evidence: PMID 10072769

26. Galactoside 2-alpha-L-fucosyltransferase 1, EC 2.4.1.69
   (Gal)4 (GalNAc)1 (Glc)1 (GlcNAc)2 (LFuc)1 (Cer)1 + GDP-L-fucose(2-) -> H+ + (Gal)4 (GalNAc)1 (Glc)1 (GlcNAc)2 (LFuc)2 (Cer)1 + GDP(3-)  (Golgi apparatus)
   Genes: FUT1
   Evidence: PMID 2118655

27. ABO blood group (transferase A, alpha 1-3-N-acetylgalactosaminyltransferase; transferase B, alpha 1-3-galactosyltransferase)
   UDP-N-acetyl-D-galactosamine(2-) + (Gal)4 (GalNAc)1 (Glc)1 (GlcNAc)2 (LFuc)2 (Cer)1 -> H+ + UDP(3-) + Type IIIAb  (Golgi apparatus)
   Genes: ABO
   Evidence: PMID 11421346, 12198488, 2121736

28. ABO blood group (transferase A, alpha 1-3-N-acetylgalactosaminyltransferase; transferase B, alpha 1-3-galactosyltransferase)
   UDP-D-galactose(2-) + alpha-L-Fuc-(1->2)-beta-D-Gal-(1->4)-beta-D-GlcNAc-(1->3)-beta-D-Gal-(1->4)-beta-D-GlcNAc-(1->3)-beta-D-Gal-(1->4)-beta-D-Glc-(1->1')-Cer -> H+ + UDP(3-) + (Gal)4 (Glc)1 (GlcNAc)2 (LFuc)1 (Cer)1  (Golgi apparatus)
   Genes: ABO
   Evidence: PMID 11421346, 12198488, 2121736

29. Alpha-(1,3)-fucosyltransferase, EC 2.4.1.152
   alpha-L-Fuc-(1->2)-beta-D-Gal-(1->4)-beta-D-GlcNAc-(1->3)-beta-D-Gal-(1->4)-beta-D-GlcNAc-(1->3)-beta-D-Gal-(1->4)-beta-D-Glc-(1->1')-Cer + GDP-L-fucose(2-) -> H+ + GDP(3-) + (Gal)3 (Glc)1 (GlcNAc)2 (LFuc)2 (Cer)1  (Golgi apparatus)
   Genes: FUT9
   Evidence: PMID 10386598

30. Alpha-(1,3)-fucosyltransferase, EC 2.4.1.152
   GDP-L-fucose(2-) + (Gal)3 (Glc)1 (GlcNAc)2 (LFuc)2 (Cer)1 -> H+ + GDP(3-) + (Gal)3 (Glc)1 (GlcNAc)2 (LFuc)3 (Cer)1  (Golgi apparatus)
   Genes: FUT9
   Evidence: PMID 10386598

31. Alpha-(1,3)-fucosyltransferase, EC 2.4.1.152
   beta-D-Gal-(1->4)-beta-D-GlcNAc-(1->3)-beta-D-Gal-(1->4)-beta-D-GlcNAc-(1->3)-beta-D-Gal-(1->4)-beta-D-Glc-(1<->1')-Cer + GDP-L-fucose(2-) -> H+ + GDP(3-) + V3Fuc-nLc6Cer  (Golgi apparatus)
   Genes: FUT9
   Evidence: PMID 10386598

32. Alpha-(1,3)-fucosyltransferase, EC 2.4.1.152
   GDP-L-fucose(2-) + V3Fuc-nLc6Cer -> H+ + GDP(3-) + V3Fuc,III3Fuc-nLc6Cer  (Golgi apparatus)
   Genes: FUT9
   Evidence: PMID 10386598

33. Alpha-(1,3)-fucosyltransferase, EC 2.4.1.152
   beta-D-Gal-(1->4)-beta-D-GlcNAc-(1->3)-beta-D-Gal-(1->4)-beta-D-GlcNAc-(1->3)-beta-D-Gal-(1->4)-beta-D-Glc-(1<->1')-Cer + GDP-L-fucose(2-) -> H+ + GDP(3-) + III3Fuc-nLc6Cer  (Golgi apparatus)
   Genes: FUT9
   Evidence: PMID 10386598

34. N-acetyllactosaminide beta-1,6-N-acetylglucosaminyl-transferase, EC 2.4.1.150
   UDP-N-acetyl-alpha-D-glucosamine(2-) + beta-D-Gal-(1->4)-beta-D-GlcNAc-(1->3)-beta-D-Gal-(1->4)-beta-D-GlcNAc-(1->3)-beta-D-Gal-(1->4)-beta-D-Glc-(1<->1')-Cer -> H+ + UDP(3-) + beta-D-Gal-(1->4)-beta-D-GlcNAc-(1->3)-[beta-D-GlcNAc-(1->6)]-beta-D-Gal-(1->4)-beta-D-GlcNAc-(1->3)-beta-D-Gal-(1->4)-beta-D-Glc-(1<->1')-Cer  (Golgi apparatus)
   Genes: GCNT2
   Evidence: PMID 15161861, 8449405

35. UDP-GlcNAc:betaGal beta-1,3-N-acetylglucosaminyltransferase 3, Golgi apparatus
   UDP-D-galactose(2-) + beta-D-Gal-(1->4)-beta-D-GlcNAc-(1->3)-[beta-D-GlcNAc-(1->6)]-beta-D-Gal-(1->4)-beta-D-GlcNAc-(1->3)-beta-D-Gal-(1->4)-beta-D-Glc-(1<->1')-Cer -> H+ + UDP(3-) + beta-D-Gal-(1->4)-beta-D-GlcNAc-(1->3)-[beta-D-Gal-(1->4)-beta-D-GlcNAc-(1->6)]-beta-D-Gal-(1->4)-beta-D-GlcNAc-(1->3)-beta-D-Gal-(1->4)-beta-D-Glc-(1<->1')-Cer  (Golgi apparatus)
   Genes: B3GNT3
   Evidence: PMID 10072769

36. Galactoside 2-alpha-L-fucosyltransferase 1, EC 2.4.1.69
   beta-D-Gal-(1->4)-beta-D-GlcNAc-(1->3)-[beta-D-Gal-(1->4)-beta-D-GlcNAc-(1->6)]-beta-D-Gal-(1->4)-beta-D-GlcNAc-(1->3)-beta-D-Gal-(1->4)-beta-D-Glc-(1<->1')-Cer + 2 GDP-L-fucose(2-) -> 2 H+ + alpha-L-Fuc-(1->2)-beta-D-Gal-(1->4)-beta-D-GlcNAc-(1->3)-[alpha-L-Fuc-(1->2)-beta-D-Gal-(1->4)-beta-D-GlcNAc-(1->6)]-beta-D-Gal-(1->4)-beta-D-GlcNAc-(1->3)-beta-D-Gal-(1->4)-beta-D-Glc-(1<->1')-Cer + 2 GDP(3-)  (Golgi apparatus)
   Genes: FUT1
   Evidence: PMID 2118655

37. ABO blood group (transferase A, alpha 1-3-N-acetylgalactosaminyltransferase; transferase B, alpha 1-3-galactosyltransferase)
   2 UDP-D-galactose(2-) + alpha-L-Fuc-(1->2)-beta-D-Gal-(1->4)-beta-D-GlcNAc-(1->3)-[alpha-L-Fuc-(1->2)-beta-D-Gal-(1->4)-beta-D-GlcNAc-(1->6)]-beta-D-Gal-(1->4)-beta-D-GlcNAc-(1->3)-beta-D-Gal-(1->4)-beta-D-Glc-(1<->1')-Cer -> 2 H+ + 2 UDP(3-) + alpha-D-Gal-(1->3)-beta-D-Gal-(1->4)-[alpha-L-Fuc-(1->3)]-beta-D-GlcNAc-(1->3)-[alpha-D-Gal-(1->3)-beta-D-Gal-(1->4)-[alpha-L-Fuc-(1->3)]-beta-D-GlcNAc-(1->6)]-beta-D-Gal-(1->4)-beta-D-GlcNAc-(1->3)-beta-D-Gal-(1->4)-beta-D-Glc-(1<->1')-Cer  (Golgi apparatus)
   Genes: ABO
   Evidence: PMID 11421346, 12198488, 2121736

38. Type 2 lactosamine alpha-2,3-sialyltransferase
   beta-D-Gal-(1->4)-beta-D-GlcNAc-(1->3)-beta-D-Gal-(1->4)-beta-D-GlcNAc-(1->3)-beta-D-Gal-(1->4)-beta-D-Glc-(1<->1')-Cer + CMP-N-acetyl-beta-neuraminate(2-) -> H+ + VI3NeuAc-nLc6Cer + CMP(2-)  (Golgi apparatus)
   Genes: ST3GAL6
   Evidence: PMID 10206952

39. Galactoside 2-alpha-L-fucosyltransferase 1, EC 2.4.1.69
   beta-D-galactosyl-(1->4)-N-acetyl-beta-D-glucosaminyl-(1->3)-beta-D-galactosyl-(1->4)-beta-D-glucosylceramide + GDP-L-fucose(2-) -> H+ + Type IIH glycolipid + GDP(3-)  (Golgi apparatus)
   Genes: FUT1
   Evidence: PMID 2118655

40. ABO blood group (transferase A, alpha 1-3-N-acetylgalactosaminyltransferase; transferase B, alpha 1-3-galactosyltransferase)
   UDP-D-galactose(2-) + Type IIH glycolipid -> H+ + UDP(3-) + (Gal)3 (Glc)1 (GlcNAc)1 (LFuc)1 (Cer)1  (Golgi apparatus)
   Genes: ABO
   Evidence: PMID 11421346, 12198488, 2121736

41. ABO blood group (transferase A, alpha 1-3-N-acetylgalactosaminyltransferase; transferase B, alpha 1-3-galactosyltransferase)
   UDP-N-acetyl-D-galactosamine(2-) + Type IIH glycolipid -> H+ + UDP(3-) + alpha-D-GalNAc-(1->3)-[alpha-L-Fuc-(1->2)]-beta-D-Gal-(1->3)-beta-D-GlcNAc-(1->3)-beta-D-Gal-(1->4)-beta-D-Glc-(1->1')-Cer  (Golgi apparatus)
   Genes: ABO
   Evidence: PMID 11421346, 12198488, 2121736

42. Alpha-(1,3)-fucosyltransferase, EC 2.4.1.152
   Type IIH glycolipid + GDP-L-fucose(2-) -> H+ + GDP(3-) + alpha-L-Fuc-(1->2)-beta-D-Gal-(1->4)-[alpha-L-Fuc-(1->3)]-beta-D-GlcNAc-(1->3)-beta-D-Gal-(1->4)-beta-D-Glc-(1->1')-Cer  (Golgi apparatus)
   Genes: FUT9
   Evidence: PMID 10386598

43. Alpha-(1,3)-fucosyltransferase, EC 2.4.1.152
   beta-D-galactosyl-(1->4)-N-acetyl-beta-D-glucosaminyl-(1->3)-beta-D-galactosyl-(1->4)-beta-D-glucosylceramide + GDP-L-fucose(2-) -> H+ + GDP(3-) + Lacto-N-fucopentaosyl III ceramide  (Golgi apparatus)
   Genes: FUT9
   Evidence: PMID 10386598

44. Type 2 lactosamine alpha-2,3-sialyltransferase, EC 2.4.99.10
   beta-D-galactosyl-(1->4)-N-acetyl-beta-D-glucosaminyl-(1->3)-beta-D-galactosyl-(1->4)-beta-D-glucosylceramide + CMP-N-acetyl-beta-neuraminate(2-) -> CMP(2-) + alpha-Neup5NAc-(2->3)-beta-D-Galp-(1->4)-beta-D-GlcpNAc-(1->3)-beta-D-Galp-(1->4)-beta-D-Glcp-(1<->1')-Cer  (Golgi apparatus)
   Genes: ST3GAL6
   Evidence: PMID 10206952

45. Alpha-(1,3)-fucosyltransferase, EC 2.4.1.152
   GDP-L-fucose(2-) + alpha-Neup5NAc-(2->3)-beta-D-Galp-(1->4)-beta-D-GlcpNAc-(1->3)-beta-D-Galp-(1->4)-beta-D-Glcp-(1<->1')-Cer -> H+ + GDP(3-) + alpha-Neu5Ac-(2->3)-beta-D-Gal (1->4)-[alpha-L-Fuc-(1->3)]-beta-D-GlcNAc-(1->3)-beta-D-Gal-(1->4)-beta-D-Glc-(1<->1')-Cer  (Golgi apparatus)
   Genes: FUT9
   Evidence: PMID 10386598

46. Alpha-2,8-sialyltransferase 8E, EC 2.4.99.8
   CMP-N-acetyl-beta-neuraminate(2-) + alpha-Neup5NAc-(2->3)-beta-D-Galp-(1->4)-beta-D-GlcpNAc-(1->3)-beta-D-Galp-(1->4)-beta-D-Glcp-(1<->1')-Cer -> 2 H+ + 3,8-LD1 + CMP(2-)  (Golgi apparatus)
   Genes: ST8SIA5
   Evidence: PMID 9199191

Subsystem: Blood group synthesis